Label-free proteome data of susceptible and resistant rice cultivars in response to Xanthomonas oryzae pv. oryzae inoculation
Label-free proteome data of susceptible and resistant rice cultivars in response to Xanthomonas oryzae pv. oryzae inoculation. Ravi Gupta, et al. Data Brief. 2022 Apr;41:107890. PMC8842008, F5

Jasmonic acid biosynthesis pathway showing significantly modulated proteins marked by red (increased abundance) and green (decreased abundance) color scheme.
